2,5-Diaminohexanoate (cpd03073) in ModelSEED biochemistry

formula C6H15N2O2, charge 1, mass 147.0; SMILES CC([NH3+])CCC([NH3+])C(=O)[O-]; InChIKey CEVCRLBFUJAKOG-UHFFFAOYSA-O

Synonyms: CPD-1066

KEGG C05161; MetaCyc CPD-1066

Formed in:
- D-Lysine <=> 2,5-Diaminohexanoate (rxn02045, EC 5.4.3.4)
Consumed in:
- H2O + NAD + 2,5-Diaminohexanoate <=> NADH + NH3 + H+ + 2-Amino-5-oxohexanoate (rxn03204, EC 1.4.1.12)
- H2O + NADP + 2,5-Diaminohexanoate <=> NADPH + NH3 + H+ + 2-Amino-5-oxohexanoate (rxn03205, EC 1.4.1.12)
- H2O + 2,5-Diaminohexanoate + NAD-P-OR-NOP <=> NH3 + H+ + 2-Amino-5-oxohexanoate + NADH-P-OR-NOP (rxn41983, EC 1.4.1.12)